4,8-Dihydroxyquinoline
KEGG compound C05637
Also called: Quinoline-4,8-diol

## Properties
Formula: C9H7NO2
Exact mass: 161.0477
Mol weight: 161.16

## Reactions
3-Hydroxykynurenamine + Oxygen <=> 4,8-Dihydroxyquinoline + Ammonia + Hydrogen peroxide (R04907, EC 1.4.3.4)

## Pathways
Tryptophan metabolism (map00380)

## Cross-references
PubChem: 7948
NIKKAJI: J1.576.862B
